L-carnitine biosynthesis

Organisms with evidence: Homo sapiens, Mus musculus, Neurospora crassa, Rattus norvegicus
Source: MetaCyc

Identifier: PWY-6100
Synonyms: (R)-carnitine biosynthesis
Pathway class: Metabolic Regulator Biosynthesis
Expected taxonomic range: Eukaryota
Key reactions: trimethyllysine dioxygenase
References: PMID 17910757, 17988884, 9830124, 12191705, 15099582, 627563, 144128, 15363636, 16707092, 17944936, 11802770

Summary:
General Background

L-carnitine is a zwitterionic, quaternary amine carboxylate. It has essential roles in intermediary metabolism including energy metabolism, hormonal action and stress adaptation. It is present in animals, plants and microorganisms. Its biosynthetic pathway has been characterized in mammals (reviewed in [PMID 11802770] and fungi [PMID 144128]. Its physiological role in plants is beginning to be determined [PMID 17988884]. Its physiological role in bacteria is unknown, although it serves as a nutrient, or as an osmolyte (in [PMID 15099582]. Several bacterial carnitine degradation pathways have been characterized (see L-carnitine degradation I L-carnitine degradation II and L-carnitine degradation III. L-carnitine is used in pharmaceutical and nutritional preparations and methods have been described for its production and separation from its D-carnitine enantiomer [PMID 12191705, 9830124] and reviewed in [PMID 17910757].

In mammals carnitine is obtained both by endogenous biosynthesis and in the diet. Its homeostasis is also maintained by re-absorption in the kidney. The best characterized role of carnitine is in aiding the transport of activated, long-chain fatty acids into mitochondria for β-oxidation (see mitochondrial L-carnitine shuttle). It also transfers products of peroxisomal β-oxidation into mitochondria for oxidation in the TCA cycle (see TCA cycle II (plants and fungi)). Other functions include modulation of acyl-CoA/CoA ratios, energy storage as acetylcarnitine, and excretion of poorly metabolized acyl groups as carnitine esters (reviewed in [PMID 11802770]).

About This Pathway

L-carnitine is biosynthesized from N6,N6,N6-trimethyl-L-lysine, a compound generated post-translationally via methylation of protein L-lysine residues in a S-adenosyl-methionine-dependent reaction. Proteins modified in this way include calmodulin, myosin, actin, cytochrome C and histones. When these proteins are degraded in lysosomes, N6,N6,N6-trimethyl-L-lysine is released. The rate of carnitine biosynthesis depends upon the availability of N6,N6,N6-trimethyl-L-lysine in the mitochondrial matrix at the site of ε-N-trimethyllysine hydroxylase activity. A transport system for this substrate and the product 3-hydroxy-N6,N6,N6-trimethyl-L-lysine has been postulated [PMID 17944936]. Reviewed in [PMID 11802770] and [PMID 15363636].

The pathway involves C3 hydroxylation of N6,N6,N6-trimethyl-L-lysine by an enzyme found in kidney, liver, heart, muscle and brain mitochondria. L-ascorbate (vitamin C) is required to maintain the iron cofactor of this enzyme in the ferrous state. A cytosolic aldolase located in liver and various other tissues then produces 4-trimethylammoniobutanal. It has been suggested that this enzyme is identical to cytosolic serine hydroxymethyltransferase (EC 2.1.2.1), but this has not been confirmed (reviewed in [PMID 11802770]. After dehydrogenation to γ-butyrobetaine in the cytosol, this compound enters the circulation and is actively transported primarily into the kidney and liver. In these organs a cytosolic enzyme hydroxylates this compound at C3 to produce L-carnitine. In this reaction, L-ascorbate is again required to maintain the ferrous iron cofactor. L-carnitine enters the circulation and is taken up by other tissues via active, sodium-dependent transporters (reviewed in [PMID 15363636]).

Steps:
1. N6,N6,N6-trimethyl-L-lysine + 2-oxoglutarate + oxygen => 3-hydroxy-N6,N6,N6-trimethyl-L-lysine + succinate + CO2 (EC 1.14.11.8; TRIMETHYLLYSINE-DIOXYGENASE-RXN)
   enzyme: ε-N-trimethyllysine hydroxylase [Rattus norvegicus], encoded by Tmlhe (Q91ZW6); cofactors: Fe2+, L-ascorbate; activated by Ca2+; inhibited by EDTA, Mg2+, Mn2+, Zn2+
   enzyme: trimethyllysine dioxygenase [Homo sapiens], encoded by TMLHE (Q9NVH6); located in mitochondrion
2. 3-hydroxy-N6,N6,N6-trimethyl-L-lysine => 4-trimethylammoniobutanal + glycine (RXN-9896)
   enzyme: 3-hydroxy-N6,N6,N6-trimethyl-L-lysine glycine lyase, gene not recorded
3. 4-trimethylammoniobutanal + NAD+ + H2O => γ-butyrobetaine + NADH + 2 H+ (EC 1.2.1.47; 1.2.1.47-RXN)
   enzyme: γ-trimethylaminobutyraldehyde dehydrogenase [Rattus norvegicus], encoded by Aldh9a1 (Q9JLJ3); located in cytosol
   enzyme: 4-trimethylaminobutyraldehyde dehydrogenase [Homo sapiens], encoded by ALDH9A1 (P49189)
4. γ-butyrobetaine + 2-oxoglutarate + oxygen => L-carnitine + succinate + CO2 (EC 1.14.11.1; 1.14.11.1-RXN)
   enzyme: γ-butyrobetaine dioxygenase [Homo sapiens], encoded by BBOX1 (O75936)
   enzyme: γ-butyrobetaine hydroxylase [Rattus norvegicus], encoded by Bbox1 (Q9QZU7); cofactors: Fe2+, L-ascorbate; inhibited by EDTA, p-chloromercuribenzoate, mildronate
   enzyme: γ-butyrobetaine dioxygenase [Pseudomonas sp. AK-1], encoded by P80193

Genes (7): Tmlhe, TMLHE, Aldh9a1, ALDH9A1, BBOX1, Bbox1, P80193
